EC 3.5.1.92: pantetheine hydrolase

Reaction catalysed:
- (R)-pantetheine + H2O = cysteamine + (R)-pantothenate
Other names: pantetheinase; vanin-1
Comments:
- Hydrolyzes only one of the amide bonds of pantetheine.
- The substrate analogs phosphopantetheine and CoA are not substrates.
- Recycles pantothenate (vitamin B5) and produces cysteamine, a potent anti-oxidant.
Class: Hydrolases (EC 3.-.-.-) > Acting on carbon-nitrogen bonds, other than peptide bonds (EC 3.5.-.-) > In linear amides (EC 3.5.1.-)
Rhea reactions: (R)-pantetheine + H2O = cysteamine + (R)-pantothenate (RHEA:13445)

Swiss-Prot proteins (6 in 5 organisms):
- Bos taurus (Bovine): VNN1 (Q58CQ9)
- Canis lupus familiaris (Dog) (Canis familiaris): VNN1 (Q9TSX8)
- Homo sapiens (Human): VNN1 (O95497), VNN2 (O95498)
- Mus musculus (Mouse): Vnn1 (Q9Z0K8)
- Sus scrofa (Pig): VNN1 (Q9BDJ5)
